Uncharacterized protein YdfD (ydfD, UniProt P29010)

Organism: Escherichia coli K-12

Reactions it takes part in
Qin prophage; uncharacterized protein => Uncharacterized protein YdfD